xylan degradation locus of Caldanaerobius polysaccharolyticus (PUL0227)

Experimentally studied polysaccharide utilization locus (dbCAN-PUL).
Substrate: xylan
Direction: degradation
Organism: Caldanaerobius polysaccharolyticus
Genome: JX087428.1, 0-18201
Loci: AFM44648.1-AFM44659.1
Evidence: enzyme activity assay, substrate binding assay
PMID: 22918832
CAZyme families: CE4,GH3,GH67
Paper: Biochemical and structural insights into xylan utilization by the thermophilic bacterium Caldanaerobius polysaccharolyticus. 22918832, J Biol Chem. 2012 Oct 12;287(42):34946-34960. doi: 10.1074/jbc.M112.391532. Epub 2012 Aug 22.

Hemicellulose is the next most abundant plant cell wall component after cellulose. The abundance of hemicellulose such as xylan suggests that their hydrolysis and conversion to biofuels can improve the economics of bioenergy production. In an effort to understand xylan hydrolysis at high temperatures, we sequenced the genome of the thermophilic bacterium Caldanaerobius polysaccharolyticus. Analysis of the partial genome sequence revealed a gene cluster that contained both hydrolytic enzymes and also enzymes key to the pentose-phosphate pathway. The hydrolytic enzymes in the gene cluster were demonstrated to convert products from a large endoxylanase (Xyn10A) predicted to anchor to the surface of the bacterium. We further use structural and calorimetric studies to demonstrate that the end products of Xyn10A hydrolysis of xylan are recognized and bound by XBP1, a putative solute-binding protein, likely for transport into the cell. The XBP1 protein showed preference for xylo-oligosaccharides as follows: xylotriose > xylobiose > xylotetraose. To elucidate the structural basis for the oligosaccharide preference, we solved the co-crystal structure of XBP1 complexed with xylotriose to a 1.8-A resolution. Analysis of the biochemical data in the context of the co-crystal structure reveals the molecular underpinnings of oligosaccharide length specificity.

Genes in order:

AFM44648.1, 1-162 (+)
agu67A, 326-2398 (+): CAZyme, GH67
xyl3A, 2434-4803 (+): CAZyme, GH3
xylI, 4837-5979 (+)
transaldolase, 7540-8190 (+)
xylK, 5995-7506 (+)
AFM44655.1, 10727-11935 (+): transporter, TC 8.A.59.2.1
AFM44654.1, 12045-13529 (+): transcription factor, HTH_AraC,DBD-SUPERFAMILY + 0036286
permease, 15353-16237 (+): transporter, TC 3.A.1.1.7
xbp1, 13913-15232 (+)
xbp1, 16252-17112 (+)
xbp1, 17401-18201 (+)